Organism: Homo sapiens

Regulation collected from pathway and interaction resources:
BECN1 (Beclin-1) activates [this gene product] [HINT, IntAct, Lit-BM-17, SIGNOR, SPIKE; PMID 20562859, 22081109, 23478334]
AURKB (Aurora kinase B) activates [this gene product] [PhosphoSite, RLIMS-P, SIGNOR; PMID 21775627]
hsa-miR-127 targets the mRNA of [this gene product] [miRTarBase; PMID 24517116]
Phosphorylation at Ser250 by AURKB [PhosphoSite, SIGNOR; PMID 21775627]
Phosphorylation at Thr251 by AURKB [PhosphoSite, RLIMS-P, SIGNOR; PMID 21775627]
Phosphorylation at Ser262 by AURKB [PhosphoSite, SIGNOR; PMID 21775627]
Binding partners, no direction known: BFSP1 [HINT, HuRI; PMID 33961781]; DSN1 [HINT, HPRD, SPIKE; PMID 26496610, 33961781, 15502821, 17145710]; KNL1 [HINT, Lit-BM-17, SPIKE; PMID 17981135, 21199919, 26496610, 33961781, 38459127, 15824131, 20360068, 26186194, 17145710]; MIS12 [HINT, HPRD, SPIKE; PMID 15502821, 26496610, 33961781, 35271311, 17145710]; NDC80 [HINT, HPRD, IntAct, SPIKE; PMID 16732327, 26496610, 33961781, 25416956, 17145710]; SPC24 [HINT, SPIKE; PMID 26496610, 33961781, 17145710]; ZW10 [HINT, HPRD, IntAct, SPIKE; PMID 15824131, 16732327, 10806105, 15485811, 17145710]

Intercellular roles and location: intracellular

Target: ZWINT
Identifier: O95229
Protein name: Outer kinetochore KNL1 complex subunit ZWINT